Reaction: 1,2-Diacyl-sn-glycerol(16:1(9Z)/20:5(5Z,8Z,11Z,14Z,17Z)) (MNXM1091529) + Phosphatidylethanolamine(20:5(5Z,8Z,11Z,14Z,17Z)/18:1(9Z)) (MNXM1093903) = 1-20:5(5Z,8Z,11Z,14Z,17Z)-2-lysophosphatidylethanolamine (MNXM1091657) + Triacylglycerol (16:1(9Z)/20:5(5Z,8Z,11Z,14Z,17Z)/18:1(9Z)) (MNXM1094206)
Not balanced or not checked.
Compounds:
- 1,2-Diacyl-sn-glycerol(16:1(9Z)/20:5(5Z,8Z,11Z,14Z,17Z)) (MNXM1091529; biggM:12dgr1619Z205n3)
- Phosphatidylethanolamine(20:5(5Z,8Z,11Z,14Z,17Z)/18:1(9Z)) (MNXM1093903; biggM:pe205n31819Z)
- 1-20:5(5Z,8Z,11Z,14Z,17Z)-2-lysophosphatidylethanolamine (MNXM1091657; biggM:1agpe205)
- Triacylglycerol (16:1(9Z)/20:5(5Z,8Z,11Z,14Z,17Z)/18:1(9Z)) (MNXM1094206; biggM:tag1619Z205n31819Z)

The same reaction in each source database:
- BiGG: 1-20:5(5Z,8Z,11Z,14Z,17Z)-2-lysophosphatidylethanolamine + Triacylglycerol (16:1(9Z)/20:5(5Z,8Z,11Z,14Z,17Z)/18:1(9Z)) = 1,2-Diacyl-sn-glycerol(16:1(9Z)/20:5(5Z,8Z,11Z,14Z,17Z)) + Phosphatidylethanolamine(20:5(5Z,8Z,11Z,14Z,17Z)/18:1(9Z))

Names: Phospholipid: diacylglycerol acyltransferase (16:1(9Z)/20:5(5Z,8Z,11Z,14Z,17Z)/18:1(9Z))

Source identifiers: BiGG PLDAGAT_HDE_EPA_OLE_PE_14_c
MetaNetX MNXR161336
